# LHPP
Organism: Homo sapiens
Identifier: Q9H008
Protein name: Phospholysine phosphohistidine inorganic pyrophosphate phosphatase

Regulation collected from pathway and interaction resources:
1. AR (Androgen receptor) regulates transcription of LHPP [HTRIdb; PMID 20610535]

Intercellular roles and location: intracellular